D-alanine degradation in Rhodopseudomonas palustris (strain HaA2)

Class: Amino-acid degradation

Sub-pathway: NH(3) and pyruvate from D-alanine
Step 1 of 1: D-amino acid dehydrogenase, gene dadA (RPB_1503), UniProt Q2IZZ7, EC 1.4.99.-
  a D-alpha-amino acid + A + H2O = a 2-oxocarboxylate + AH2 + NH4(+) [RHEA:18125]
  Cofactors: FAD
  Function: Oxidative deamination of D-amino acids.
